six3b (ZFIN:ZDB-GENE-990415-128)
Organism: Danio rerio
Type: Gene Ontology causal activity model

Annotated activities:
- six3b acts causally upstream of or within sensory epithelium regeneration [genetic interaction: PMID 23918319]
- six3b acts causally upstream of or within optic nerve development [genetic interaction: PMID 26822689]
- six3b acts causally upstream of or within embryonic camera-type eye morphogenesis [genetic interaction: PMID 18694563]
- six3b acts causally upstream of or within optic nerve morphogenesis [genetic interaction: PMID 26822689]
- six3b acts causally upstream of or within eye development [genetic interaction: PMID 26180064]
- six3b acts causally upstream of or within brain development [mutant phenotype: PMID 16226737]